EC 4.2.3.20: (R)-limonene synthase

Reaction catalysed:
- (2E)-geranyl diphosphate = (4R)-limonene + diphosphate
Other names: (+)-limonene synthase
Comments:
- Forms the first step of carvone biosynthesis in caraway.
Class: Lyases (EC 4.-.-.-) > Carbon-oxygen lyases (EC 4.2.-.-) > Acting on phosphates (EC 4.2.3.-)
Rhea reactions: (2E)-geranyl diphosphate = (4R)-limonene + diphosphate (RHEA:10940)
Cofactors recorded on its proteins: Mn(2+) (6), Mg(2+) (6), K(+) (1)
Pathways recorded on its proteins:
- Secondary metabolite biosynthesis; terpenoid biosynthesis (3)
- Terpene metabolism; (4S)-limonene biosynthesis; (4S)-limonene from geranyl diphosphate (1)

Swiss-Prot proteins (6 in 6 organisms):
- Cannabis sativa (Hemp) (Marijuana): TPS1 (A7IZZ1)
- Citrus limon (Lemon) (Citrus medica var. limon): Q8L5K3
- Citrus sinensis (Sweet orange) (Citrus aurantium var. sinensis): A0A1C9J6A7
- Lavandula angustifolia (Lavender): Q2XSC6
- Origanum vulgare (Wild marjoram): TPS4 (E2E2N7)
- Toona sinensis (Chinese mahogany) (Cedrela sinensis): TPS1 (I7GPX8)
